Organism: Mus musculus
Source: CORUM
Cell line: Cardiomyocytes
Purification: coimmunoprecipitation
Reference: PMID 27884747

Subunits (2):
- Cacna1d (calcium channel, voltage-dependent, L type, alpha 1D subunit): Voltage-dependent L-type calcium channel subunit alpha-1D
- Kcnn4 (potassium intermediate/small conductance calcium-activated channel, subfamily N, member 4): Intermediate conductance calcium-activated potassium channel protein 4

Complex: Cacna1d-Kcnn4 complex
Functions: regulation of hormone levels
